Organisms with evidence: not recorded in this copy
Source: MetaCyc
The source copy stores no step order; order and directions below are inferred from shared metabolites.

Steps:
1. UDP-N-acetyl-α-D-quinovosamine + di-trans,octa-cis-undecaprenyl phosphate => N-acetyl-alpha-D-quinovosaminyl-diphospho-ditrans,octacis-undecaprenol + UMP (EC 2.7.8.M8)
   enzyme: undecaprenyl-phosphate N-acetyl-D-quinovosamine phosphotransferase, gene not recorded
2. GDP-α-D-mannose + N-acetyl-alpha-D-quinovosaminyl-diphospho-ditrans,octacis-undecaprenol => alpha-D-mannosyl-(1->3)-N-acetyl-beta-D-quinovosaminyl-diphospho-ditrans,octacis-undecaprenol + GDP + H+ (EC 2.4.1.-)
   no enzyme is linked to this step in the database
3. GDP-α-D-mannose + alpha-D-mannosyl-(1->3)-N-acetyl-beta-D-quinovosaminyl-diphospho-ditrans,octacis-undecaprenol => alpha-D-Man-(1->3)-alpha-D-Man-(1->3)-beta-D-QuiNAc-PP-Und + GDP + H+ (EC 2.4.1.-)
   no enzyme is linked to this step in the database
4. GDP-N-formyl-alpha-D-perosamine + alpha-D-Man-(1->3)-alpha-D-Man-(1->3)-beta-D-QuiNAc-PP-Und => alpha-D-Rha4NFo-(1->3)-alpha-D-Man-(1->3)-alpha-D-Man-(1->3)-beta-D-QuiNAc-PP-Und + GDP + H+ (EC 2.4.1.-)
   no enzyme is linked to this step in the database
5. GDP-N-formyl-alpha-D-perosamine + alpha-D-Rha4NFo-(1->3)-alpha-D-Man-(1->3)-alpha-D-Man-(1->3)-beta-D-QuiNAc-PP-Und => alpha-D-Rha4NFo-(1->2)-alpha-D-Rha4NFo-(1->3)-alpha-D-Man-(1->3)-alpha-D-Man-(1->3)-beta-D-QuiNAc-PP-Und + GDP + H+ (EC 2.4.1.-)
   no enzyme is linked to this step in the database
6. GDP-N-formyl-alpha-D-perosamine + alpha-D-Rha4NFo-(1->2)-alpha-D-Rha4NFo-(1->3)-alpha-D-Man-(1->3)-alpha-D-Man-(1->3)-beta-D-QuiNAc-PP-Und => Brucella abortus O antigen (A form) + GDP + H+ (EC 2.4.1.-)
   no enzyme is linked to this step in the database
7. ATP + H2O + Brucella abortus O antigen (A form) => ADP + phosphate + Brucella abortus O antigen (A form) [out] + H+
   enzyme: O antigen ABC transporter, gene not recorded

The pathway described above is: Brucella abortus O antigen biosynthesis

Identifier: PWY2B4Q-3
Pathway class: O-Antigen Biosynthesis
Expected taxonomic range: Brucellaceae
